# The Extracorporeal Life-support Silicon Membrane (ELSM) Family (TC 1.D.227)

Transporter Classification Database family. Class 1: Channels/Pores; subclass 1.D: Non-Ribosomally Synthesized Channels.

The Extracorporeal Life-support Silicon Membrane (ELSM) Family Extracorporeal life support is an advanced therapy that circulates blood through an extracorporeal oxygenator, performing gas exchange outside the body. However, its use is limited by severe complications, including bleeding, clotting, and hemolysis. Semiconductor silicon-based membranes have emerged as an alternative to traditional hollow-fiber semipermeable membranes. These membranes offer excellent gas exchange efficiency and the potential to increase hemocompatibility by improving flow dynamics. Blauvelt et al. 2022 evaluated two next-generation silicon membrane designs, which are intended to be mechanically robust and efficient in gas exchange, while simultaneously reducing fabrication complexity. The "window" design features 10 microm pores on one side and large windows on the back side. The "cavern" design also uses 10 microm pores but contains a network of interconnected buried caverns to distribute the sweep gas from smaller inlet holes. Both designs were shown to be technically viable and able to be reproducibly fabricated. In addition, they both were mechanically robust and withstood 30 psi of transmembrane pressure without breakage or bubbling. At low sweep gas pressures, gas transfer efficiency was similar, with the partial pressure of oxygen in water increasing by 10.7 +/- 2.3 mmHg (mean +/- standard deviation) and 13.6 +/- 1.9 mmHg for the window and cavern membranes, respectively. Gas transfer efficiency was also similar at higher pressures. At 10 psi, oxygen tension increased by 16.8 +/- 5.7 mmHg (window) and 18.9 +/- 1.3 mmHg (cavern). Blauvelt et al. 2022 concluded that silicon membranes featuring a 10 microm pore size can simplify the fabrication process and improve mechanical robustness while maintaining excellent efficiency.